# 1-(1,2-Diphenylethyl)piperidine
KEGG compound C22733
Also called: Diphenidine

## Properties
- Formula: C19H23N
- Exact mass: 265.1831
- Mol weight: 265.3926

## Classification
- Narcotics and psychotropics in Japan [br08308.html] > Narcotics by Cabinet Order Article 1 (157 substances)

## Cross-references
- CAS: 36794-52-2
